A compound

## Properties
Formula: C24H39N7O17P3SR

## Reactions
this compound <=> (2R)-2-Methylacyl-CoA (R04729, EC 5.1.99.4)

The compound described above: (2S)-2-Methylacyl-CoA
KEGG compound C05232

## Comment
Generic compound in reaction hierarchy

## Cross-references
PubChem: 7628
